# RIC1

Organism: Saccharomyces cerevisiae S288C
Source: Gene Ontology annotations (SGD)

Targets (1):
- YPT6 (S000004252), Rab family GTPase YPT6: target of guanyl-nucleotide exchange factor activity, physical interaction, PMID 10990452

Regulator gene: S000004029, Ric1p
